CNB 001
Mus musculus, Comparative Toxicogenomics Database, MeSH C529348

Interactions in context:
- CNB 001 inhibits the reaction [1-Methyl-4-phenyl-1,2,3,6-tetrahydropyridine results in decreased expression of BCL2 protein] (PMID 24995576)
- CNB 001 inhibits the reaction [1-Methyl-4-phenyl-1,2,3,6-tetrahydropyridine results in increased expression of GFAP protein] (PMID 24995576)
- CNB 001 inhibits the reaction [1-Methyl-4-phenyl-1,2,3,6-tetrahydropyridine results in increased expression of IL1B protein] (PMID 24995576)
- CNB 001 inhibits the reaction [1-Methyl-4-phenyl-1,2,3,6-tetrahydropyridine results in increased expression of IL6 protein] (PMID 24995576)
- CNB 001 inhibits the reaction [1-Methyl-4-phenyl-1,2,3,6-tetrahydropyridine results in increased expression of NOS2 protein] (PMID 24995576)
- CNB 001 inhibits the reaction [1-Methyl-4-phenyl-1,2,3,6-tetrahydropyridine results in increased expression of PTGS2 protein] (PMID 24995576)
- CNB 001 inhibits the reaction [1-Methyl-4-phenyl-1,2,3,6-tetrahydropyridine results in increased expression of TNF protein] (PMID 24995576)

Effects on cell and tissue processes:
- CNB 001 inhibits the reaction [1-Methyl-4-phenyl-1,2,3,6-tetrahydropyridine results in decreased cell population proliferation], in Dopaminergic Neurons (PMID 24995576)
